Reaction: n-1 ATP + n-1 L-Glutamate + 10-Formyltetrahydrofolyl L-glutamate <-> n-1 ADP + n-1 Phosphate + 10-Formyltetrahydrofolylpolyglutamate (SABIO-RK)